EC 2.4.1.2: dextrin dextranase (BRENDA)
Reaction: [(1->4)-alpha-D-glucosyl]n + [(1->6)-alpha-D-glucosyl]m = [(1->4)-alpha-D-glucosyl]n-1 + [(1->6)-alpha-D-glucosyl]m+1
Class: Transferases > Glycosyltransferases > Hexosyltransferases
Synonyms: DDase, dextran dextrinase, dextrin 6-glucosyltransferase, glucosyltransferase, dextrin 6-

Hehre, E.J. The biological synthesis of dextran from dextrins (1953), J. Biol. Chem., 192, 161-174.
Organisms: Gluconobacter oxydans
Protein: NCTC 4943
Substrates and products: (1,4-alpha-D-glucosyl)n + (1,6-alpha-D-glucosyl)m -> (1,4-alpha-D-glucosyl)n-1 + (1,6-alpha-D-glucosyl)m+1 (i.e. dextrin x + dextran y, converts polymerized 1,4-linked glucose units into polymerized 1,6-linked units; product: successive elongation); (1,4-alpha-D-glucosyl)n + (1,6-alpha-D-glucosyl)m -> (1,4-alpha-D-glucosyl)n-1 + (1,6-alpha-D-glucosyl)m+1 (i.e. dextrin x + dextran y, converts polymerized 1,4-linked glucose units into polymerized 1,6-linked units; product: i.e. dextrin x-1 + dextran y+1); (1,4-alpha-D-glucosyl)n + (1,6-alpha-D-glucosyl)m -> (1,4-alpha-D-glucosyl)n-1 + (1,6-alpha-D-glucosyl)m+1 (no substrates are unhydrolyzed amylose, amylopectin fractions of corn or potato starch, native oyster or rabbit liver glycogens, Schardinger's beta-dextrin, cycloheptoamylose, maltose, sucrose, glucose 1-phosphate or glucose 6-phosphate, trehalose, alpha-methylglucoside, raffinose, melezitose; product: successive elongation); (1,4-alpha-D-glucosyl)n + (1,6-alpha-D-glucosyl)m -> (1,4-alpha-D-glucosyl)n-1 + (1,6-alpha-D-glucosyl)m+1 (no substrates are unhydrolyzed amylose, amylopectin fractions of corn or potato starch, native oyster or rabbit liver glycogens, Schardinger's beta-dextrin, cycloheptoamylose, maltose, sucrose, glucose 1-phosphate or glucose 6-phosphate, trehalose, alpha-methylglucoside, raffinose, melezitose; product: i.e. dextrin x-1 + dextran y+1); 1,4-alpha-D-amyloheptaose + (1,6-alpha-D-glucopyranosyl)n -> dextran
Localisation: soluble
Thermal stability: 70 °C (inactivation within 10 min)

Yamamoto, K.; Yoshikawa, K.; Kitahata, S.; Okada, S. Purification and some properties of dextrin dextranase from Acetobacter capsulatus ATCC 11894 (1992), Biosci. Biotechnol. Biochem., 56, 169-173.
Organisms: Gluconobacter oxydans
Protein: ATCC 11894
Substrates and products: (1,4-alpha-D-glucosyl)n + (1,6-alpha-D-glucosyl)m -> (1,4-alpha-D-glucosyl)n-1 + (1,6-alpha-D-glucosyl)m+1 (maltopentaose, maltohexaose, short-chain amylose, soluble starch); (1,4-alpha-D-glucosyl)n + (1,6-alpha-D-glucosyl)m -> (1,4-alpha-D-glucosyl)n-1 + (1,6-alpha-D-glucosyl)m+1 (substrates are maltooligosaccharides, e.g. maltotriose (G3), maltotetraose (G4)); (1,4-alpha-D-glucosyl)n + (1,6-alpha-D-glucosyl)m -> (1,4-alpha-D-glucosyl)n-1 + (1,6-alpha-D-glucosyl)m+1 (poor substrate: maltose (G2)); maltohexaose -> dextran (product: dextran yield 30.2%); maltopentaose -> dextran (product: dextran yield 25.0%); maltotetraose -> dextran (product: dextran yield 13.4%); maltotriose -> dextran (product: dextran yield 11.0%); short-chain amylose -> dextran (product: dextran yield 57.6%); soluble starch -> dextran (product: dextran yield 21.4%)
Metals and ions: Mn2+ (slight activation); no activation by Ca2+, Co2+, Fe2+, Fe3+, Mg2+, Ni2+, Zn2+ and EDTA
Inhibitors (-): Fe3+ (0.5 mM, 83% inhibition); not inhibited by Ca2+, Co2+, Fe2+, Mg2+, Mn2+, Ni2+, Zn2+, p-chloromercuribenzoate and EDTA
Specific activity: 20.8 µmol/min/mg
Subunits: x * 300000, SDS-PAGE
Molecular weight: 300000 Da (x * 300000, SDS-PAGE)
pH optimum: 4-4.2 (broad optimum)
pH range: 3-5.7 (about half-maximal activity at pH 3.0 and 5.7)
Temperature optimum: 37-45 °C
Temperature range: 17-52 °C (approx. half-maximal activity at 17°C and 52°C)
pH stability: 3.5-5.2 (30 min stable)
Thermal stability: 45 °C (30 min, stable below); 55 °C (inactivation within 30 min)
Organic solvents: Ethylene glycol (40% v/v in acetate buffer, stable to); n-Butanol (H2O-saturated, 50% v/v in acetate buffer, stable to)
Purification: phenyl-Toyopearl, gel filtration

Yamamoto, K.; Yoshikawa, K.; Okada, S. Detailed action mechanism of dextrin dextranase from Acetobacter capsulatus ATCC 11894 (1993), Biosci. Biotechnol. Biochem., 57, 47-50.
Organisms: Gluconobacter oxydans
Protein: ATCC 11894
Reaction and mechanism: [(1->4)-alpha-D-glucosyl]n + [(1->6)-alpha-D-glucosyl]m = [(1->4)-alpha-D-glucosyl]n-1 + [(1->6)-alpha-D-glucosyl]m+1 (mechanism)
Substrates and products: (1,4-alpha-D-glucosyl)n + (1,6-alpha-D-glucosyl)m -> (1,4-alpha-D-glucosyl)n-1 + (1,6-alpha-D-glucosyl)m+1 (O-6-deoxy-6-[(2-pyridyl)amino]alpha-D-glucopyranosyl-1,4-maltotriose); (1,4-alpha-D-glucosyl)n + (1,6-alpha-D-glucosyl)m -> (1,4-alpha-D-glucosyl)n-1 + (1,6-alpha-D-glucosyl)m+1 (substrates are maltooligosaccharides, e.g. maltotriose (G3), maltotetraose (G4)); (1,4-alpha-D-glucosyl)n + (1,6-alpha-D-glucosyl)m -> (1,4-alpha-D-glucosyl)n-1 + (1,6-alpha-D-glucosyl)m+1 (poor substrate: maltose (G2)); (1,4-alpha-D-glucosyl)n + (1,6-alpha-D-glucosyl)m -> (1,4-alpha-D-glucosyl)n-1 + (1,6-alpha-D-glucosyl)m+1 (maltotetraitol); (1,4-alpha-D-glucosyl)n + (1,6-alpha-D-glucosyl)m -> (1,4-alpha-D-glucosyl)n-1 + (1,6-alpha-D-glucosyl)m+1 (three transglucosylation action modes: main reaction, disproportional action on maltooligosaccharides and disproportional action on isomaltooligosaccharides); (1,4-alpha-D-glucosyl)n + (1,6-alpha-D-glucosyl)m -> (1,4-alpha-D-glucosyl)n-1 + (1,6-alpha-D-glucosyl)m+1 (enzyme acts on non-reducing terminal glucosyl residues); isomaltooligosaccharide -> glucose + isomaltooligosaccharides; maltotetraose -> maltose + panose

Yamamoto, K.; Yoshikawa, K.; Okada, S. Dextran synthesis from reduced maltooligosaccharides by dextrin dextranase from Acetobacter capsulatus ATCC 11894 (1993), Biosci. Biotechnol. Biochem., 57, 136-137.
Organisms: Gluconobacter oxydans
Substrates and products: (1,4-alpha-D-glucosyl)n + (1,6-alpha-D-glucosyl)m -> (1,4-alpha-D-glucosyl)n-1 + (1,6-alpha-D-glucosyl)m+1 (maltitol); (1,4-alpha-D-glucosyl)n + (1,6-alpha-D-glucosyl)m -> (1,4-alpha-D-glucosyl)n-1 + (1,6-alpha-D-glucosyl)m+1 (substrates are maltooligosaccharides, e.g. maltotriose (G3), maltotetraose (G4)); (1,4-alpha-D-glucosyl)n + (1,6-alpha-D-glucosyl)m -> (1,4-alpha-D-glucosyl)n-1 + (1,6-alpha-D-glucosyl)m+1 (maltotetraitol); maltooligosaccharide -> dextran; maltotetraitol -> dextran; maltotetraose -> dextran; maltotriitol -> dextran (no activity with maltose); maltotriose -> dextran

Yamamoto, K.; Yoshikawa, K.; Okada, S. Substrate specificity of dextrin dextranase from Acetobacter capsulatus ATCC 11894 (1994), Biosci. Biotechnol. Biochem., 58, 330-333.
Organisms: Gluconobacter oxydans
Substrates and products: (1,4-alpha-D-glucosyl)n + (1,6-alpha-D-glucosyl)m -> (1,4-alpha-D-glucosyl)n-1 + (1,6-alpha-D-glucosyl)m+1; dextran + salicin -> glucosyl-alpha-1,6-salicin + isomaltosyl-alpha-1,6-salicin; isomaltose -> dextran; isomaltose + salicin -> glucosyl-alpha-1,6-salicin + isomaltosyl-alpha-1,6-salicin; maltose -> dextran (no activity with kojibiose, sophorose, nigerose, laminaribiose, cellobiose, gentiobiose or trehalose); maltose + salicin -> glucosyl-alpha-1,6-salicin + isomaltosyl-alpha-1,6-salicin; starch + 2-acetamido-2-deoxy-D-glucose -> ?; starch + 2-deoxy-D-glucose -> ?; starch + 3-O-methyl-D-glucose -> ?; starch + 6-deoxy-D-glucose -> ?; starch + D-glucose -> maltose + isomaltose (no transglucosylation from starch to: D-mannose, D-allose, D-galactose, 3-acetamido-3-deoxy-D-glucose, 6-acetamido-6-deoxy-D-glucose, 1,6-anhydro-D-glucose, D-fructose, D-arabinose or D-ribose); starch + D-xylose -> glucosyl-alpha-1,4-xylose + ?; starch + salicin -> dextran

Suzuki, M.; Unno, T.; Okada, G. Simple purification and characterization of an extracellular dextrin dextranase from Acetobacter capsulatum ATCC 11894 (1999), J. Appl. Glycosci., 46, 469-473.
Organisms: Gluconobacter oxydans
Substrates and products: (1,4-alpha-D-glucosyl)n + (1,6-alpha-D-glucosyl)m -> (1,4-alpha-D-glucosyl)n-1 + (1,6-alpha-D-glucosyl)m+1; maltooligosaccharide -> alpha-1,6-glucan
Inhibitors (-): Hg2+ (1 mM, complete inactivation); KMnO4 (1 mM, complete inactivation); Pb2+ (1 mM, complete inactivation)
Subunits: x * 152000, SDS-PAGE
Molecular weight: 152000 Da (x * 152000, SDS-PAGE)
pH optimum: 5.2
Temperature optimum: 38 °C
pH stability: 4.1-5.4 (stable at 4°C for 24 h)
Thermal stability: 45 °C
Purification: one-step centrifugation at 4°C, 20000 g for 20 min

Suzuki, M.; Unno, T.; Okada, G. A kinetic study of an extracellular dextrin dextranase from Acetobacter capsulatum ATCC 11894 (2000), J. Appl. Glycosci., 47, 27-33.
Organisms: Gluconobacter oxydans
Substrates and products: (1,4-alpha-D-glucosyl)n + (1,6-alpha-D-glucosyl)m -> (1,4-alpha-D-glucosyl)n-1 + (1,6-alpha-D-glucosyl)m+1 (maltose can act as glucosyl group acceptor)
Inhibitors (-): maltose (strong inhibition of dextran synthesis)

Suzuki, M.; Unno, T.; Okada, G. Functional characteristics of a bacterial dextrin dextranase from Acetobacter capsulatum ATCC 11894 (2001), J. Appl. Glycosci., 48, 143-151.
Organisms: Gluconobacter oxydans
Substrates and products: maltohexaose -> dextran; maltopentaose -> dextran; maltose-dextran mixture -> 4-O-alpha-isomaltosyl-D-glucose + 4-O-alpha-isomaltotriosyl-D-glucose + 4-O-alpha-isomaltotetraosyl-D-glucose + 4-O-alpha-isomaltopentaosyl-D-glucose + 4-O-alpha-isomaltohexaosyl-D-glucose; maltotriose -> dextran; short-chain amylose -> dextran (product: dextran yield 74%)
KM: 0.00012 mM for short-chain amylose; 0.0017 mM for maltoheptaose; 0.0026 mM for maltohexaose; 0.0033 mM for maltopentaose; 0.0064 mM for maltotetraose; 0.01 mM for maltotriose
Subunits: x * 152000, SDS-PAGE
Molecular weight: 152000 Da (x * 152000, SDS-PAGE)
pH optimum: 5.2
Temperature optimum: 38 °C

Naessens, M.; Cerdobbel, A.; Soetaert, W.; Vandamme, E.J. Dextran dextrinase and dextran of Gluconobacter oxydans (2005), J. Ind. Microbiol. Biotechnol., 32, 323-334.
Organisms: Gluconobacter oxydans
Protein: strain ATCC 11894, extra- and intracellular enzyme variants
Reaction and mechanism: [(1->4)-alpha-D-glucosyl]n + [(1->6)-alpha-D-glucosyl]m = [(1->4)-alpha-D-glucosyl]n-1 + [(1->6)-alpha-D-glucosyl]m+1 (reaction mode and mechanism)
Natural substrates and products: substrate specificity, no activity with glucose or maltose, conversion of maltodextrins into (oligo)dextran forming an alpha1,6-linkage, consecutive glucosyl transfer results in formation of high molecular weight dextran, dextran synthesis pathway overview
Substrates and products: cellobiose + starch -> ? (starch is the donor substrate, cellobiose the acceptor substrate); D-glucosyl-alpha-(1,4)-D-xylose + starch -> ? (starch is the donor substrate, D-glucosyl-alpha(1,4)-D-xylose the acceptor substrate); dextran + salicin -> ? (dextran is the donor substrate, salicin the acceptor substrate); gentiobiose + starch -> ? (starch is the donor substrate, gentiobiose the acceptor substrate); isomaltose + salicin -> ? (isomaltose is the donor substrate, salicin the acceptor substrate); isomaltose + starch -> ? (starch is the donor substrate, isomaltose the acceptor substrate); isoprimeverose + starch -> ? (starch is the donor substrate, isoprimeverose the acceptor substrate); kojibiose + starch -> ? (starch is the donor substrate, kojibiose the acceptor substrate); laminaribiose + starch -> ? (starch is the donor substrate, laminaribiose the acceptor substrate); maltose + salicin -> ? (maltose is the donor substrate, salicin the acceptor substrate); maltose + starch -> ? (starch is the donor substrate, maltose the acceptor substrate); methyl-alpha-D-glucoside + starch -> methyl-alpha-isomaltoside + ? (starch is the donor substrate, methyl-alpha-D-glucoside the acceptor substrate); methyl-beta-D-glucoside + starch -> methyl-beta-isomaltoside + ? (starch is the donor substrate, methyl-beta-D-glucoside the acceptor substrate); donor and acceptor substrate specificity, no activity with trehalose, lactose, or melibiose as acceptor substrates, when starch is the donor substrate, overview, conversion of maltodextrins into (oligo)dextran forming an alpha1,6-linkage or an alpha1,4-linkage; nigerose + starch -> ? (starch is the donor substrate, nigerose the acceptor substrate); salicin + starch -> ? (starch is the donor substrate, salicin, i.e. 2-(hydroxymethyl)phenyl-beta-D-glucopyranoside, the acceptor substrate); sophorose + starch -> ? (starch is the donor substrate, sophorose the acceptor substrate); starch + salicin -> ? (starch is the donor substrate, salicin the acceptor substrate); sucrose + starch -> ? (starch is the donor substrate, sucrose the acceptor substrate); xylosucrose + starch -> ? (starch is the donor substrate, xylosucrose the acceptor substrate)
Activators (+): high enzyme yield when the bacterium is grown on peptone as nitrogen source, and on mannitol or glycerol as carbon source, overview
Inhibitors (-): Cd2+ (partial inhibition at 1 mM); Cu2+ (partial inhibition at 1 mM); Hg2+ (complete inactivation at 1 mM); KMnO4 (complete inactivation at 1 mM); Pb2+ (complete inactivation at 1 mM); Zn2+ (partial inhibition at 1 mM)
Localisation: cell wall; cytoplasm; extracellular (cell wall bound); intracellular (cytoplasmic)
Source tissue: high enzyme yield when the bacterium is grown on peptone as nitrogen source, and on mannitol or glycerol as carbon source, overview
pH optimum: 5.2
Temperature optimum: 38 °C
pH stability: 4.1-5.4 (purified extracellular enzyme, stable for 24 h at 4°C)
Thermal stability: 45 °C (purified extracellular enzyme, stable up to)
Purification: extra- and intracellular enzymes
Application: synthesis (enzyme is utilized for bioconversions of glycosides in diverse purposes, overview, and for production of dextran and oligodextran, no product inhibition, enzyme is robust in high level production)
Names used: DDase; dextran dextrinase

Mao, X.; Liang, X.; Wang, S.; Dong, W.; Xing, Y.; Wang, H.; Guo, L.; Wei, D. Enhanced production of intracellular dextran dextrinase from Gluconobacter oxydans using statistical experimental methods (2010), Afr. J. Biotechnol., 9, 1180-1189.
Organisms: Gluconobacter oxydans, Gluconobacter oxydans M5
Substrates and products: 4-nitrophenyl-alpha-D-glucopyranoside + H2O -> 4-nitrophenol + alpha-D-glucopyranose (artificial substrate) [Gluconobacter oxydans, Gluconobacter oxydans M5]
Source tissue: cell culture (optimization of the fermentation medium for DDase production by Gluconaobacter oxydans M5, detailed overview. The optimum medium consisted of glucose 17.670 g/l, maltobiose 30 g/l, tryptone 12.198 g/l, yeast extract 13.528 g/l, ammonium nitrate 15 g/l, copper sulfate 0.01 g/l, zinc sulfate 0.01 g/l, and sodium chloride 0.009 g/l at pH 6.0 and 30°C) [Gluconobacter oxydans]
pH optimum: 6.5 (assay at) [Gluconobacter oxydans]
Temperature optimum: 30 °C (assay at) [Gluconobacter oxydans]
Names used: DDase [Gluconobacter oxydans]; dextran dextrinase [Gluconobacter oxydans]

Mao, X.; Wang, S.; Kan, F.; Wei, D.; Li, F. A novel dextran dextrinase from Gluconobacter oxydans DSM-2003: purification and properties (2012), Appl. Biochem. Biotechnol., 168, 1256-1264.
Organisms: Gluconobacter oxydans, Gluconobacter oxydans DSM 2003
Natural substrates and products: DDase from strain DSM-2003 converts maltodextrins to dextran. The enzyme catalyzes the transfer of an alpha(1,4)-linked glucosyl unit from a donor to an acceptor molecule, forming an alpha(1,6) linkage: consecutive glucosyl transfers result in the formation of high molecular weight dextran from maltodextrin. DDase can use widely occurring in nature maltodextrin to produce dextran by transglucosylation [Gluconobacter oxydans, Gluconobacter oxydans DSM 2003]; [(1->4)-alpha-D-glucosyl]n + [(1->6)-alpha-D-glucosyl]m -> [(1->4)-alpha-D-glucosyl]n-1 + [(1->6)-alpha-D-glucosyl]m+1 (product: dextran synthesized by DDase from strain DSM-2003 is composed of alpha(1,6)-linked chains containing alpha(1,4) branching points) [Gluconobacter oxydans, Gluconobacter oxydans DSM 2003]
Substrates and products: 4-nitrophenyl-alpha-D-glucopyranoside + H2O -> 4-nitrophenol + alpha-D-glucopyranose (artificial substrate) [Gluconobacter oxydans, Gluconobacter oxydans DSM 2003]; [(1->4)-alpha-D-glucosyl]n + [(1->6)-alpha-D-glucosyl]m -> [(1->4)-alpha-D-glucosyl]n-1 + [(1->6)-alpha-D-glucosyl]m+1 [Gluconobacter oxydans, Gluconobacter oxydans DSM 2003]
Metals and ions: Ba2+ (slight activation) [Gluconobacter oxydans]; Ca2+ (slight activation) [Gluconobacter oxydans]; Mg2+ (slight activation) [Gluconobacter oxydans]; Mn2+ (slight activation) [Gluconobacter oxydans]; no effect by Fe3+ [Gluconobacter oxydans]
Inhibitors (-): Co2+ [Gluconobacter oxydans]; Cu2+ (strong inhibition) [Gluconobacter oxydans]; Fe2+ (strong inhibition) [Gluconobacter oxydans]; Ni2+ [Gluconobacter oxydans]; Zn2+ (strong inhibition) [Gluconobacter oxydans]
Specific activity: 112.5 µmol/min/mg (purified enzyme, pH 6.5, 30°C) [Gluconobacter oxydans]
Subunits: monomer (1 * 62000, SDS-PAGE) [Gluconobacter oxydans]
Molecular weight: 62000 Da (gel filtration) [Gluconobacter oxydans]
pH optimum: 6.3 [Gluconobacter oxydans]
Temperature optimum: 30 °C [Gluconobacter oxydans]
Temperature range: 11-35 °C (sharp decrease at temperatures higher than 35 °C) [Gluconobacter oxydans]
pH stability: 5-9 (stable within this range for 3 h) [Gluconobacter oxydans]
Thermal stability: 30 °C (stable below 30°C for 3 h) [Gluconobacter oxydans]
Purification: native DDase 187.5fold to homogeneity by anion exchange chromatography and gel filtration [Gluconobacter oxydans]
Names used: DDase [Gluconobacter oxydans]; dextran dextrinase [Gluconobacter oxydans]

Sadahiro, J.; Mori, H.; Saburi, W.; Okuyama, M.; Kimura, A. Extracellular and cell-associated forms of Gluconobacter oxydans dextran dextrinase change their localization depending on the cell growth (2015), Biochem. Biophys. Res. Commun., 456, 500-505.
Organisms: Gluconobacter oxydans, Gluconobacter oxydans ATCC 11894
Protein: A0A0M5MSC0 [Gluconobacter oxydans, Gluconobacter oxydans ATCC 11894]
Substrates and products: substrate is maltotetraose, product analysis from reactions of intra- and extracellular enzymes, overview. Main substrates are maltotriose and maltopentaose [Gluconobacter oxydans, Gluconobacter oxydans ATCC 11894]
Function: physiological function (the enzyme synthesizes dextran from the starch hydrolysate, dextrin) [Gluconobacter oxydans]
Localisation: extracellular (the extracellular enzyme is secreted, liberation from the spheroplast cells) [Gluconobacter oxydans]; intracellular (cell surface, the cell-associated form (DDint) appears after depletion of glucose from the medium) [Gluconobacter oxydans]; extracellular and cell-associated forms of the enzyme change their localization depending on the cell growth. Genomic southern blot, peptide mass fingerprinting and reaction product-pattern analyses reveal that the enzyme forms are structurally identical [Gluconobacter oxydans]
pH optimum: 5.4 (assay at) [Gluconobacter oxydans]
Temperature optimum: 37 °C (assay at) [Gluconobacter oxydans]
Cloning: recombinant expression of the N-terminally His-tagged enzyme in Escherichia coli strain BL21(DE3)-CodonPlus-RIL [Gluconobacter oxydans]
Purification: recombinant N-terminally His-tagged enzyme from Escherichia coli strain BL21(DE3)-CodonPlus-RIL by nickel affinity chromatography, dialysis, and ultrafiltration [Gluconobacter oxydans]
Names used: DDase [Gluconobacter oxydans]; dextran dextrinase [Gluconobacter oxydans]